dTDP-(2R,4R,6S)-4,6-dihydroxy-2,4-dimethyloxan-3-one (cpd24111) in ModelSEED biochemistry

formula C17H24N2O14P2, charge -2, mass 544.0; SMILES Cc1cn([C@H]2C[C@H](O)[C@@H](COP(=O)([O-])OP(=O)([O-])O[C@@H]3C[C@@](C)(O)C(=O)[C@@H](C)O3)O2)c(=O)[nH]c1=O; InChIKey JOZTVKXGCLUNKC-RMNYBWTPSA-L

Synonyms: dTDP-4-dehydro-3-C-methyl-2,6-dideoxy-alpha-L-allose; dTDP-4-dehydro-3-C-methyl-2,6-dideoxy-beta-L-allose

MetaCyc CPD-13970

Formed in:
- S-Adenosyl-L-methionine + dTDP-4-dehydro-2,6-dideoxy-alpha-D-allose <=> S-Adenosyl-homocysteine + H+ + dTDP-(2R,4R,6S)-4,6-dihydroxy-2,4-dimethyloxan-3-one (rxn23264, EC 2.1.1.-)
Consumed in:
- dTDP-(2R,4R,6S)-4,6-dihydroxy-2,4-dimethyloxan-3-one <=> dTDP-(2S,4R,6S)-4,6-dihydroxy-2,4-dimethyloxan-3-one (rxn23265, EC 5.1.3.-)